Organism: Homo sapiens
Source: PhosphoSitePlus kinase-substrate dataset (part 1 of 2)
Notation: residue and position, then seven residues on each side, with modifiable residues in lower case

Substrates (357):
- EEF2K: S359 GtEEKCGsPQVRtLs (in vivo and in vitro)
- DTL: T464 DLPLPsNtPTFSIKt (in vivo and in vitro)
- USP9X: S2547 yEGsEEVsPPQtKDQ (in vivo and in vitro)
- RECQL5: S727 sAHYGGPsPEKKAKS in RecQ5 (in vivo and in vitro)
- RPS3: T221 kDEILPttPIsEQkG (in vivo and in vitro)
- CDCA5: S126 NPEAEsssKEGELDA in Sororin (in vivo and in vitro); T111 ktHsVPAtPtStPVP in Sororin (in vivo and in vitro); S21 RsGPRAPsPtKPLRR (in vivo and in vitro); S181 AEDLsGVsPVVCsKL in Sororin (in vivo and in vitro); S139 DARDLEMsKKVRRsy in Sororin (in vivo and in vitro); S33 LRRsQRKsGsELPsI (in vivo and in vitro); S209 DMtLPGIsPPPEKQK in Sororin (in vivo and in vitro); T48 LPEIWPKtPsAAAVR (in vivo and in vitro); S83 PRRsPRIsFFLEKEN (in vivo and in vitro); T159 LGsAStstPGRRsCF in Sororin (in vivo and in vitro); T151 RsysRLEtLGsASts in Sororin (in vivo and in vitro); S164 tstPGRRsCFGFEGL in Sororin (in vivo and in vitro); T115 VPAtPtStPVPNPEA in Sororin (in vivo and in vitro); S75 VEVPAVQsPRRsPRI (in vivo and in vitro); S79 AVQsPRRsPRIsFFL (in vivo and in vitro)
- KAT5: S86 TKNGLPGsRPGsPER (in vivo and in vitro); S90 LPGsRPGsPEREVPA (in vivo and in vitro)
- ADD1: S12 SRAAVVtsPPPtTAP (in vitro); S355 kYKAKsRsPGsPVGE (in vitro)
- OGFR: S378 EDRPEPLsPKEsKKR (in vitro)
- CDK7: T170 GsPNRAytHQVVtRW in Pkinase (in vitro); S164 GLAksFGsPNRAytH in Pkinase (in vitro)
- KIF11: T926 LDIPtGttPQRksyL in Microtub_bind (in vitro)
- KHDRBS1: T317 rGALVrGtPVrGAIT (in vitro); T33 AHPsVRQtPsrQPPL (in vitro)
- BLM: S714 PGVTVVIsPLRSLIV in DEAD (in vitro); T766 IIKLLYVtPEkICAs in DEAD (in vitro)
- PHF8: S120 GKPVkTGsPtFVREL (in vitro); S69 CQDWFHGsCVGVEEE in PHD (in vitro)
- APLP2: T736 VEVDPMLtPEERHLN in APP_amyloid (in vitro)
- IL16 (interleukin 16): T757 TQGHPDGtPPKLDTA (in vitro)
- ZMYM3 (zinc finger MYM-type containing 3): T826 PPPPPPAtPRKNKAA (in vitro)
- INCENP: T59 EPELMPKtPSQKNRR (in vitro)
- CARHSP1: T23 AsVGLLDtPRsRERs (in vitro)
- HMGA1: T78 ktrkttttPGrkPrG (in vitro); S36 PRkQPPVsPGtALVG (in vitro); T53 kEPsEVPtPkRPrGr (in vitro); T42 kEPsEVPtPkrPrGr (in vitro)
- NME2: T94 GrVMLGEtNPADskP in NDK (in vitro)
- DEPDC1 (DEP domain containing 1): S110 LFRFPAtsPLkTLPR (in vivo and in vitro)
- CREM: S277 AsPGsLHsPQQLAEE (in vivo and in vitro); S271 QGVVMAAsPGsLHsP (in vivo and in vitro)
- TRIM32: S335 sPEEVVAsPRAsPAk (in vivo); S328 TFREMDMsPEEVVAs (in vivo); S339 VVAsPRAsPAkQRGP (in vivo)
- APP: T743 VEVDAAVtPEERHLS in APP_amyloid (in vitro)
- UBE2A: S120 LDEPNPNsPANSQAA in UQ_con (in vivo and in vitro)
- RANBP2: S2280 sALsPsKsPAkLNQs (in vitro); S2246 ssssVHAsPLAssPV (in vitro); T2153 LLDIPLQtPHkLVDt (in vitro); S2276 FsFksALsPsKsPAk (in vitro); S2251 HAsPLAssPVRkNLF (in vitro)
- PDS5B (PDS5 cohesin associated factor B): T1370 AIEstQstPQKGRGR (in vitro)
- USP24: S2604 HLQQGsEsPMMIGEL (in vivo); S2047 QRVSDQNsPVLPKKS (in vivo); S1616 NsHsPAGsAAIsQQD (in vivo)
- TCOF1: T983 AQAQAAstPRKARAS (in vitro); S583 LQAkPtssPAKGPPQ in Treacle (in vitro); S156 ANLLsGksPRKsAEP (in vitro)
- BCL2: S87 AAAGPALsPVPPVVH (in vivo); T69 SRDPVARtsPLQtPA (in vivo); T56 FSSQPGHtPHPAASR (in vivo and in vitro)
- NDC80 (NDC80 kinetochore complex component): T31 VNkQGLytPQTKEkP (in vivo and in vitro)
- AHNAK: S5763 EAEAEAssPkGKFsL (in vitro)
- IRS2: S391 sVAGsPLsPGPVRAP (in vitro)
- TSC1: T1047 SSSSELstPEKPPHQ (in vivo and in vitro); S584 ETsIFTPsPCKIPPP in Hamartin (in vivo and in vitro); T417 SLPQATVtPPRKEER in Hamartin (in vivo and in vitro)
- MTHFR: T34 KDSSRCStPGLDPER (in vivo and in vitro)
- CGAS: S305 MKRkRGGsPAVTLLI in Mab-21 (in vitro)
- PSMA5: S16 DrGVNtFsPEGrLFQ in Proteasome_A_N (in vivo)
- ELAVL1: S202 LLsQLyHsPArrFGG (in vivo and in vitro)
- BCL2L1 (BCL2 like 1): S62 PSWHLADsPAVNGAT (in vivo)
- ING1: S126 LGDTAGNsGKAGADR (in vitro)
- HJURP: S473 MYRGGPAsPGGLQGL (in vitro); S448 LHREyCLsPRNQPRR in HJURP_C (in vitro); S412 RTLkWLIsPVkIVSR in HJURP_C (in vitro)
- MPLKIP: T120 QGsPrTstPFGsGrV in MPLKIP (in vivo); S93 YPGSYsrsPAGsQQQ (in vivo); S104 sQQQFGYsPGQQQtH in MPLKIP (in vivo)
- TERF1: T371 VSKsQPVtPEKHRAR (in vivo and in vitro); T344 KKERRVGtPQsTKKK (in vitro)
- AR: S310 TEDTAEysPFKGGYT in Androgen_recep (in vivo and in vitro); S83 QQQQQETsPRQQQQQ in Androgen_recep (in vivo); S516 VSRVPYPsPTCVkSE (in vivo)
- POLR2A: S1920 sPtysPtsPKysPts in RNA_pol_Rpb1_R; RNA_pol_Rpb1_R (in vitro); S1934 sPtysPtsPKGSTYs (in vitro)
- PML: S518 PsTSkAVsPPHLDGP in DUF3583 (in vivo and in vitro)
- MASTL: S875 tAQHLtVsGFsL___ (in vitro); T194 NMMDILTtPSMAkPR in Pkinase (in vivo)
- RPA2: S29 QsPGGFGsPAPsQAE (in vitro); S33 GFGsPAPsQAEkkSR (in vitro); S23 GAGGYtQsPGGFGsP (in vitro)
- MAPK3: S343 PTDEVGQsPAAVGLG (in vivo and in vitro)
- RAP1GAP: S484 SLIVPGKsPtRKKsG (in vitro)
- LBR: S71 KGGsTsSsPSRRRGS (in vitro)
- TOP2B: S1424 DKDEytFsPGKsKAt (in vitro)
- UGDH: T461 TIGFQIEtIGKKVSS (in vitro)
- NEK9: T210 SEYsMAEtLVGtPYY in Pkinase (in vivo)
- CHEK1: S286 tsGGVsEsPsGFskH (in vitro); S301 IQsNLDFsPVNsAss (in vivo and in vitro)
- EIF4EBP1: S83 PtIPGVtsPssDEPP in eIF_4EBP (in vivo and in vitro); T70 rNsPVtktPPRDLPt in eIF_4EBP (in vitro)
- NINL: S589 NRHsPSWsPDGRRRQ (in vitro); S185 WDSEDFGsPQKSCsP (in vitro)
- CENPA: S68 LIRKLPFsRLAREIC in Histone (in vivo and in vitro)
- DCTN6: T186 KTMKGSStPVKN___ (in vitro)
- ATG13: T342 DRTHCAAtPSSSEDT (in vivo); S44 ICTRSSSsPTGSDWF (in vivo); T332 QERLATCtPsDRTHC (in vivo); S224 DRPYPSSsPMHPCNY (in vivo)
- ERCC6L: T1063 VKQFDAstPkNDIsP (in vitro)
- IREB2: S157 LQkAGkLsPLkVQPK (in vivo and in vitro)
- BORA (BORA aurora kinase A activator): S252 SSGQFSSsPIQASAK (in vitro); S41 LHEQtLAsPSVFkST in BORA_N (in vivo and in vitro); S112 TkDVIVPsPWTDHEG in BORA_N (in vivo and in vitro); S137 CTNINsDsPVGKkLT in BORA_N (in vivo and in vitro)
- NHERF1: S302 EELNsQDsPPKQDST in EBP50_C (in vivo); S280 LAEAALEsPRPALVR in EBP50_C (in vivo)
- USP16 (ubiquitin specific peptidase 16): S552 DLEVLtssPtRNLNG in UCH (in vivo and in vitro)
- RCC1: T274 SNYHQLGtPGTESCF in RCC1 (in vitro); S11 KRIAKRRsPPADAIP (in vitro); S387 GQDEDAWsPVEMMGK in RCC1 (in vitro)
- DDHD1 (DDHD domain containing 1): S8 MNYPGrGsPRsPEHN (in vitro); S11 PGrGsPRsPEHNGRG (in vitro); S727 TIPsPVtsPVLSRRH in DDHD (in vitro)
- ITPR1: T800 RDPQEQVtPVKYARL (in vitro); S421 VMLKIGtsPVkEDkE in MIR (in vitro)
- DNMT1: S154 AkPEPsPsPRITRkS (in vitro)
- PDPK1: T354 WENLHQQtPPKLTAY (in vitro)
- NUP50: S221 kVAAEtQsPsLFGst (in vivo and in vitro)
- LMNA: T19 sGAQAsstPLsPtRI (in vitro); S390 EEErLRLsPsPtsQR (in vitro); S22 QAsstPLsPtRItRL (in vivo and in vitro); S392 ErLRLsPsPtsQRsR (in vitro)
- CTTN: S405 KtQtPPVsPAPQPtE (in vitro)
- SKA3: T358 SYENLLRtPtPPEVT (in vivo and in vitro); S283 sDAEytNsPLVPTFC (in vitro); T291 PLVPTFCtPGLkIPS (in vitro); T203 sLVkVLKtPKCALkM (in vitro); T217 MDDFECVtPKLEHFG (in vitro); T360 ENLLRtPtPPEVTkI (in vivo and in vitro)
- TP73: T86 AASASPYtPEHAASV (in vivo and in vitro)
- MEF2C: S396 NIkSEPVsPPRDRTT (in vitro)
- CTDSPL2: T86 DNNLITstPRAGEKP (in vivo and in vitro); S134 EDNPsSGsPPRTTLL (in vivo and in vitro); S104 ISRVRRKsQVNGEAG (in vivo and in vitro)
- TP53: S315 LPNNtsssPQPkkkP (in vivo and in vitro)
- PIK3C2A: S259 kVSNLQVsPkSEDIS (in vivo and in vitro)
- PIK3C3: T159 DGSEPTktPGRtssT in PI3K_C2 (in vivo and in vitro)
- ARHGAP19 (Rho GTPase activating protein 19): T404 NkQSLTQtPGREPST (in vivo and in vitro); T476 GsPAVtMtPtRLKWS (in vivo and in vitro)
- CDCA2: T412 DEsLPANtPLRKGGT in PP1_bind (in vitro)
- AAK1: T389 LPIQPALtPrKRATV (in vitro)
- LIG1: S76 EEEDEALsPAkGQKP (in vitro)
- KIF2C: T537 LGQNkAHtPFRESkL in Kinesin (in vivo and in vitro)
- PALLD: S766 SsLPsPMsPTPrQFG (in vitro); S641 PtPAVLLsPTKEPPP (in vitro)
- PIP5K1C (phosphatidylinositol-4-phosphate 5-kinase type 1 gamma): S650 DERSWVysPLHYSAQ (in vitro)
- NUSAP1 (nucleolar and spindle associated protein 1): T338 GNsAAVItPFKLttE in NUSAP (in vivo and in vitro); T300 HKRsLtKtPARksAH in NUSAP (in vivo and in vitro)
- HMGCS1: S495 IATEHIPsPAkkVPR (in vitro)
- SLX4: T1544 QKPEGLEtPKGANRK (in vitro); T1571 PQYSIMEtPVLkKEL (in vitro); T1561 LPPKVPItPMPQYSI (in vitro)
- CASP9: T125 PEVLRPEtPRPVDIG (in vivo and in vitro)
- UBA1: S4 ____MSssPLsKKRR (in vivo and in vitro, mouse kinase)
- TERT: T249 AAPEPERtPVGQGSW (in vivo and in vitro)
- CLASP2: S507 QGCsREAsPsRLsVA (in vitro); S1012 LHSMPtHssPRsRDy (in vitro); S1029 yNysDsIsPFNKsAL (in vitro); S1013 HSMPtHssPRsRDyN (in vitro); S541 REssRDTsPVRSFQP (in vitro)
- RIT1: S209 SVWKRLKsPFRKkKD (in vitro)
- RPTOR: S696 EKNyALPsPAttEGG (in vitro); T706 ttEGGsLtPVRDsPC (in vivo and in vitro)
- EIF4A3: T163 GQHVVAGtPGRVFDM in DEAD (in vivo and in vitro)
- USP14: T235 sssAsAAtPskkKSL in UCH (in vitro)
- TEX14 (testis expressed 14, intercellular bridge forming factor): T727 SNLNNMSttEEYLIS (in vivo); T728 NLNNMSttEEYLISK (in vivo); T618 EEASSPStGQPSLCS (in vivo)
- UBE2I: S71 FkDDYPssPPkCKFE in UQ_con (in vivo and in vitro)
- FOXO1: S249 EGGkSGksPrRrAAs (in vivo and in vitro); S249 EGGkSGksPrRrAAs (in vivo, mouse kinase)
- CDC25C: S122 DQHLMKCsPAQLLCS (in vitro); S168 SEMKyLGsPIttVPK (in vitro); T67 LsILsGGtPkRCLDL (in vitro); T130 PAQLLCStPNGLDRG (in vitro); S214 sRsGLyRsPsMPENL in M-inducer_phosp (in vivo and in vitro); T48 VCPDVPRtPVGkFLG (in vitro)
- RUNX2: S465 MVPGGDRsPSRMLPP in RunxI (in vivo and in vitro)
- MAP3K11: S548 GQAWGRQsPRRLEDs (in vivo and in vitro)
- PBK: T9 EGIsNFktPskLsEk (in vitro)
- BCL9: T172 EPtPAQKtPAKVVYV (in vivo and in vitro)
- NDUFB6: S29 WLkDQELsPREPVLP in NDUF_B6 (in vivo and in vitro); T5 ___MtGYtPDEkLRL in NDUF_B6 (in vivo and in vitro); S55 NkFLENksPWRKMVH in NDUF_B6 (in vivo and in vitro)
- NEDD1: S411 ssLGDMFsPIRDDAV (in vivo); S460 STSVLHSsPLNVFMG (in vivo and in vitro); T550 PPINGsstPNPKIAs (in vivo and in vitro)
- PDCD1: S261 PSGMGTSsPARRGSA (in vivo)
- DUT: S11 sEEtPAIsPskRARP (in vitro); S99 GPEtPAIsPSKRARP (in vitro)
- CDKN1A (cyclin dependent kinase inhibitor 1A): S130 sGEQAEGsPGGPGDs (in vivo and in vitro)
- DENR (density regulated re-initiation and release factor): S73 AKLtVENsPKQEAGI (in vitro); T69 PNEFAKLtVENsPKQ (in vitro)
- PRPS1: S103 RQDKKDKsRAPISAK in Pribosyltran_N (in vivo and in vitro)
- MARK2: S569 PQRVPVAsPsAHNIs (in vitro); S456 sTAKVPAsPLPGLER (in vitro); S619 PyGVtPAsPsGHsQG (in vitro)
- LRRK1: T1427 GALGVEGtPGyQAPE in Pkinase (in vitro)
- DAB2IP: T546 GTNDLAStPGSGSSS in DUF3498 (in vivo); T531 DVHTALStPGSGQLP in DUF3498 (in vivo)
- CEP55: S425 NREKVAAsPksPtAA (in vivo); S428 KVAAsPksPtAALNE (in vivo)
- RSF1: S1375 LPstNGQsPGkAIEN (in vivo and in vitro)
- CKAP2: T623 FkELkFLtPVRRsRR in CKAP2_C (in vivo and in vitro)
- BAG3: S284 EGsPARsstPLHsPs (in vivo); T285 GsPARsstPLHsPsP (in vivo and in vitro); S289 RsstPLHsPsPIRVH (in vivo); S291 stPLHsPsPIRVHTV (in vivo)
- CASP8: S387 yLEMDLSsPQTRYIP in Peptidase_C14 (in vivo and in vitro)
- TPP1: T201 VGLHLGVtPSVIRKR (in vitro)
- CDC25B: S321 KCQRLFRsPsMPCsV in M-inducer_phosp (in vivo); S146 PVRLLGHsPVLRNIT in M-inducer_phosp (in vitro); S307 KCQRLFRsPsMPCSV in M-inducer_phosp (in vitro); S50 PVRAAASsPVttLtQ (in vitro)
- TOP1: S394 SKDAkVPsPPPGHkW in Topoisom_I_N (in vitro); S112 EKENGFssPPQIkDE (in vitro)
- CDC25A: S283 PErsQEEsPPGSTKr in M-inducer_phosp (in vivo and in vitro); S18 RRLLFACsPPPASQP (in vitro); S116 PQkLLGCsPALkRSH in M-inducer_phosp (in vitro)
- PPP1CA: T320 NPGGRPItPPRNsAK (in vitro)
- SSR1: S268 LNQINkAsPRRLPRK in TRAP_alpha (in vitro)
- EPB41: T60 LKASNGDtPTHEDLT (in vitro); S679 DKRLSTHsPFRTLNI in SAB (in vitro)
- PRDX1: T90 CHLAWVNtPkkQGGL in AhpC-TSA (in vivo and in vitro)
- PHLPP1: S411 LPLPQtAssPQPQQK (in vivo and in vitro); S321 RRAsPAPsDssPGEP (in vivo and in vitro); S335 PFVGGPVssPRAPRP (in vivo and in vitro); S345 RAPRPVVsDTESFSL (in vivo and in vitro); T409 QPLPLPQtAssPQPQ (in vivo and in vitro); S412 PLPQtAssPQPQQKA (in vivo and in vitro); S450 VAPGGLQstPGRSGV (in vivo and in vitro); S324 sPAPsDssPGEPFVG (in vivo and in vitro); S336 FVGGPVssPRAPRPV (in vivo and in vitro); S317 GGWsRRAsPAPsDss (in vivo and in vitro); S425 KAPRAIDsPGGAVRE (in vivo and in vitro); S323 AsPAPsDssPGEPFV (in vivo and in vitro); T451 APGGLQstPGRSGVT (in vivo and in vitro)
- PKM: S37 MCRLDIDsPPItARN (in vivo and in vitro)
- AKT1: S473 RPHFPQFsysAsGtA in Pkinase_C (in vivo); T308 kDGAtMKtFCGtPEy in Pkinase (in vivo)
- TOB2: S254 PAPQSQLsPNAKEFV in PAM2 (in vitro)
- ATAD5: S653 TVPFDsEsPIRMKFt (in vivo)
- USP1: S313 AtsDtLEsPPKIIPK in UCH (in vitro)
- WAC: T482 ssQPKVStPVVkQGP (in vivo and in vitro); T471 PIkPLIstPPVssQP (in vivo and in vitro); T457 YVsPRIstPQtNTVP (in vivo and in vitro); T244 AETHSSStPVQHPIK (in vivo and in vitro)
- ESPL1: S1126 IAPStNSsPVLKTKP (in vitro)
- RAD9A (RAD9 checkpoint clamp component A): T355 EPstVPGtPPPKKFR (in vivo and in vitro); S328 VLPsIsLsPGPQPPK (in vivo and in vitro); S277 SHsQDLGsPERHQPV (in vivo and in vitro); S336 PGPQPPKsPGPHsEE (in vivo and in vitro); T292 PQLQAHStPHPDDFA (in vivo)
- SQSTM1: T269 GGkRsRLtPVsPEss (in vivo and in vitro); S272 RsRLtPVsPEssstE (in vivo and in vitro)
- EEF1D: S133 APQtQHVsPMRQVEP (in vitro); S499 APQTQHVsPMRQVEP (in vitro)
- ATR: S428 SSNSDGIsPKRRRLs (in vitro)
- NSFL1C: S140 AVERVTksPGETSkP (in vivo and in vitro)
- SREBF1: S439 AGsPFQSsPLSLGSR (in vivo and in vitro)
- AMPH: S285 NHTLAPAsPAPARPR (in vitro); S272 EEPsPLPsPTAsPNH (in vitro); S276 PLPsPTAsPNHTLAP (in vitro)
- PITPNM1: S382 DFIDAFAsPVEAEGt (in vivo and in vitro); T287 SAASNTGtPDGPEAP (in vivo)
- NCAPD3: T1415 VTkRAIstPEKsISD (in vivo and in vitro)
- UBXN2B (UBX domain protein 2B): S56 PkATVFksPRtPPQR (in vitro); T59 TVFksPRtPPQRFys (in vitro)
- FERMT1: S179 TAsGsSVsPGLYSKT (in vivo); S176 ssPTAsGsSVsPGLY (in vivo); S174 LEssPTAsGsSVsPG (in vivo)
- MCTS1: S118 IMCPGLTsPGAKLyP in PUA (in vitro)
- DIAPH1: T768 PVLPFGLtPKkLykP (in vitro)
- GJA1: S255 HAtsGALsPAkDCGs (in vitro); S262 sPAkDCGsQkyAyFN (in vitro)
- ISL1: S269 GTPMVAAsPERHDGG (in vivo)
- KRT8: S432 sAyGGLtsPGLsysL (in vivo and in vitro)
- TFCP2L1: T177 HCISTEFtPRKHGGE in CP2 (in vitro)
- STK3: S385 tMKRNAtsPQVQRPs (in vivo and in vitro)
- ECT2: T444 TKSSKSStPVPskQS (in vitro); T373 VsMLsLNtPNsNRKR (in vivo and in vitro); T846 RAFsFsktPKRALRR (in vivo and in vitro)
- NUCLEOLIN: T121 PGkALVAtPGkkGAA (in vitro); T641 EIDGNkVtLDWAkPK in RRM_1 (in vivo and in vitro); T707 HKPQGKKtKFE____ (in vivo and in vitro)
- BRCA2: S3291 sPICTFVsPAAQKAF (in vivo)
- CUEDC2: S110 VQGQVPIsPEPLQRP (in vivo and in vitro)
- ACSL4: S447 LSGGAPLsPQTHRFM in AMP-binding (in vivo and in vitro)
- STMN1: S25 QAFELILsPrskEsV in Stathmin (in vivo and in vitro); S38 sVPEFPLsPPkKkDL in Stathmin (in vivo and in vitro)
- ARHGEF2: S960 sRLsPPHsPRDFTRM (in vivo and in vitro)
- EIF4G2: T508 AQPPrtQtPPLGQtP (in vitro)
- CDKN1B: T187 NAGsVEQtPKKPGLR (in vitro)
- GIGYF2: S30 sItsPPLsPALPkYk (in vitro)
- UIMC1: S677 TRRDLNEsPVksFVS (in vivo and in vitro)
- NUMA1: T2055 MAFsILNtPkkLGNs (in vivo and in vitro); T2106 tAAAIGAtPRAKGKA (in vitro); S2087 tRSGtRRsPRIATTT (in vitro); T2015 SCFPRPMtPRDRHEG (in vitro)
- PI4KB: S266 PAPDtGLsPsKRTHQ (in vitro)
- ID2: S5 ___MKAFsPVRSVRk (in vitro)
- REPS2 (RALBP1 associated Eps domain containing 2): S463 RPRsRsyssTsIEEA (in vitro)
- FOXM1: T611 ETLPISstPSkSVLP (in vivo); T596 ETLPISStPSKSVLP (in vivo and in vitro); T600 EVGGPFKtPIkETLP (in vivo); T620 SkSVLPRtPEsWRLt (in vivo)
- E2F1: S332 TDSATIVsPPPSsPP (in vitro); S337 IVsPPPSsPPSSLTT (in vitro)
- NAGK: S76 RsLGLsLsGGDQEDA in BcrAD_BadFG (in vitro)
- EZH2: T487 APAEDVDtPPRKKKR (in vivo and in vitro); T345 LtAERIKtPPkRPGG (in vivo and in vitro)
- PKN2: S535 VNHsGtFsPQAPVPT (in vitro)
- SIRT2: S368 PNPsTsAsPKKsPPP (in vivo and in vitro)
- CC2D1A: S208 PAstPtysPAPtQPA (in vivo and in vitro)
- BCL2L11: S44 QTEPQDRsPAPMSCD (in vitro)
- RAB5B (RAB5B, member RAS oncogene family): S123 kELQRQAsPsIVIAL in Ras (in vitro)
- SYN3: S470 PQGQQPLsPQsGsPQ (in vitro, mouse kinase)
- DSN1: S331 SMQQLDPsPARKLLk in MIS13 (in vitro)

Kinase: CDK1 (cyclin dependent kinase 1)
